Relations of Homo sapiens DEDD2 in Comparative Toxicogenomics Database, through Pathway Commons

DEDD2 is affected by 17beta-estradiol [PMID 20106945, 31614463]; 2-methylcholine [PMID 21179406]; Arsenic [PMID 29248574]; Arsenic Trioxide [PMID 24345465]; Copper [PMID 24690739]; Lactic Acid [PMID 30851411]; Licochalcone B [PMID 33647349]; N(alpha)-methyl-L-tryptophan [PMID 31054353]; Silver [PMID 26014281, 27131904, 28959546]; Zinc deficiency [PMID 18593933]; acrylamide [PMID 32763439]; aflatoxin B1 [PMID 30157460]; aristolochic acid A [PMID 33212167]; benzo[a]pyrene [PMID 20106945, 21569818, 21632981, 22228805, 27901495]; bisphenol A [PMID 31601247]; bortezomib [PMID 17659339]; butanal [PMID 26079696]; cadmium atom [PMID 21120746, 31738976]; chloropicrin [PMID 26352163]; cobalt dichloride [PMID 19320972, 24386269]; copper(II) sulfate [PMID 19549813]; crotonaldehyde [PMID 20471460]; cyclosporin A [PMID 20106945, 25562108, 27989131]; diazinon [PMID 22964155]; disulfiram [PMID 24690739].
DEDD2 is affected by diuron [PMID 35967413]; ethyl methanesulfonate [PMID 23649840]; formaldehyde [PMID 23649840]; fulvestrant [PMID 31601247]; imatinib methanesulfonate [PMID 19208803]; leflunomide [PMID 28988120]; methyl methanesulfonate [PMID 23649840]; methylisothiazolinone [PMID 31629900]; motexafin gadolinium [PMID 16357179]; naphthoquinone [PMID 23811387]; ozone [PMID 35430440]; paracetamol [PMID 21420995]; sanguinarine [PMID 24345465]; silicon dioxide [PMID 25895662]; trichostatin A [PMID 24935251]; tunicamycin [PMID 22378314]; urethane [PMID 28818685]; valproic acid [PMID 29154799, 37505509]; zinc acetate [PMID 16357179].